Triacylglycerol biosynthesis in Homo sapiens (Human)

Class: Glycerolipid metabolism

Member: Diacylglycerol O-acyltransferase 2, gene DGAT2, UniProt Q96PD7, EC 2.3.1.20, 2.3.1.76
  an acyl-CoA + a 1,2-diacyl-sn-glycerol => a triacyl-sn-glycerol + CoA [RHEA:10868] PMID:16214399, PMID:27184406
  all-trans-retinol + an acyl-CoA => an all-trans-retinyl ester + CoA [RHEA:11488] PMID:16214399
  2-(9Z-octadecenoyl)-glycerol + (9Z)-octadecenoyl-CoA => 1,2-di-(9Z-octadecenoyl)-sn-glycerol + CoA [RHEA:37911] PMID:18768481
  1,2-di-(9Z-octadecenoyl)-sn-glycerol + (9Z)-octadecenoyl-CoA => 1,2,3-tri-(9Z-octadecenoyl)-glycerol + CoA [RHEA:38219] PMID:18768481
  all-trans-retinol + hexadecanoyl-CoA => all-trans-retinyl hexadecanoate + CoA [RHEA:38175] PMID:16214399
  1-O-(9Z-octadecenyl)-glycerol + (9Z)-octadecenoyl-CoA => 1-O-(9Z-octadecyl)-3-(9Z-octadecenoyl)-glycerol + CoA [RHEA:55340] PMID:28420705
  1-(9Z-octadecenoyl)-glycerol + (9Z)-octadecenoyl-CoA => 1,2-di-(9Z-octadecenoyl)-glycerol + CoA [RHEA:37915] PMID:28420705
  1,2-di-(9Z-octadecenoyl)-sn-glycerol + hexadecanoyl-CoA => 1,2-di-(9Z)-octadecenoyl-3-hexadecanoyl-sn-glycerol + CoA [RHEA:38163]
  1,3-di-(9Z-octadecenoyl)-glycerol + (9Z)-octadecenoyl-CoA => 1,2,3-tri-(9Z-octadecenoyl)-glycerol + CoA [RHEA:38435]
  2,3-di-(9Z)-octadecenoyl-sn-glycerol + (9Z)-octadecenoyl-CoA => 1,2,3-tri-(9Z-octadecenoyl)-glycerol + CoA [RHEA:38439]
  2-(9Z-octadecenoyl)-glycerol + hexadecanoyl-CoA => 1-hexadecanoyl-2-(9Z-octadecenoyl)-sn-glycerol + CoA [RHEA:38071]
  Regulation: Inhibited by niacin.
  Location: Endoplasmic reticulum membrane; Multi-pass membrane protein. Lipid droplet. Cytoplasm, perinuclear region
  Evidence for the pathway: experimental (PMID:27184406)
Member: Glycerol-3-phosphate acyltransferase 3, gene GPAT3, UniProt Q53EU6, EC 2.3.1.15, 2.3.1.51
  sn-glycerol 3-phosphate + an acyl-CoA => a 1-acyl-sn-glycero-3-phosphate + CoA [RHEA:15325] PMID:17170135
  a 1-acyl-sn-glycero-3-phosphate + an acyl-CoA => a 1,2-diacyl-sn-glycero-3-phosphate + CoA [RHEA:19709] PMID:19318427
  dodecanoyl-CoA + sn-glycerol 3-phosphate => 1-dodecanoyl-sn-glycerol 3-phosphate + CoA [RHEA:35727] PMID:17170135
  sn-glycerol 3-phosphate + hexadecanoyl-CoA => 1-hexadecanoyl-sn-glycero-3-phosphate + CoA [RHEA:35723] PMID:17170135
  sn-glycerol 3-phosphate + (9Z)-octadecenoyl-CoA => 1-(9Z-octadecenoyl)-sn-glycero-3-phosphate + CoA [RHEA:37199] PMID:17170135
  (9Z,12Z)-octadecadienoyl-CoA + sn-glycerol 3-phosphate => 1-(9Z,12Z)-octadecadienoyl-sn-glycero-3-phosphate + CoA [RHEA:37203] PMID:17170135
  1-tetradecanoyl-sn-glycerol 3-phosphate + (9Z)-octadecenoyl-CoA => 1-tetradecanoyl-2-(9Z)-octadecenoyl-sn-glycero-3-phosphate + CoA [RHEA:37187] PMID:19318427
  1-hexadecanoyl-sn-glycero-3-phosphate + (9Z)-octadecenoyl-CoA => 1-hexadecanoyl-2-(9Z-octadecenoyl)-sn-glycero-3-phosphate + CoA [RHEA:33187] PMID:19318427
  1-(9Z-octadecenoyl)-sn-glycero-3-phosphate + (9Z)-octadecenoyl-CoA => 1,2-di-(9Z-octadecenoyl)-sn-glycero-3-phosphate + CoA [RHEA:37131] PMID:19318427
  1-(6Z,9Z,12Z-octadecatrienoyl)-sn-glycero-3-phosphate + (9Z)-octadecenoyl-CoA => (6Z,9Z,12Z)-octadecatrienoyl-2-(9Z)-octadecenoyl-sn-glycero-3-phosphate + CoA [RHEA:37179] PMID:19318427
  1-(9Z,12Z,15Z)-octadecatrienoyl-sn-glycero-3-phosphate + (9Z)-octadecenoyl-CoA => 1-(9Z,12Z,15Z)-octadecatrienoyl-2-(9Z)-octadecenoyl-sn-glycero-3-phosphate + CoA [RHEA:37139] PMID:19318427
  1-(9Z-octadecenoyl)-sn-glycero-3-phosphate + tetradecanoyl-CoA => 1-(9Z)-octadecenoyl-2-tetradecanoyl-sn-glycero-3-phosphate + CoA [RHEA:37171] PMID:19318427
  1-(9Z-octadecenoyl)-sn-glycero-3-phosphate + hexadecanoyl-CoA => 1-(9Z)-octadecenoyl-2-hexadecanoyl-sn-glycero-3-phosphate + CoA [RHEA:37143] PMID:19318427
  1-(9Z-octadecenoyl)-sn-glycero-3-phosphate + octadecanoyl-CoA => 1-(9Z-octadecenoyl)-2-octadecanoyl-sn-glycero-3-phosphate + CoA [RHEA:37147] PMID:19318427
  1-(9Z-octadecenoyl)-sn-glycero-3-phosphate + (9Z,12Z)-octadecadienoyl-CoA => 1-(9Z)-octadecenoyl-2-(9Z,12Z)-octadecadienoyl-sn-glycero-3-phosphate + CoA [RHEA:37159] PMID:19318427
  1-(5Z,8Z,11Z,14Z-eicosatetraenoyl)-sn-glycero-3-phosphate + (9Z)-octadecenoyl-CoA => 1-(5Z,8Z,11Z,14Z)-eicosatetraenoyl-2-(9Z)-octadecenoyl-sn-glycero-3-phosphate + CoA [RHEA:37455] PMID:19318427
  Regulation: Inhibited by N-ethylmaleimide (NEM).
  Location: Endoplasmic reticulum membrane; Multi-pass membrane protein
  Function: Converts glycerol-3-phosphate to 1-acyl-sn-glycerol-3-phosphate (lysophosphatidic acid or LPA) by incorporating an acyl moiety at the sn-1 position of the glycerol backbone (PubMed:17170135). Also converts LPA into 1,2-diacyl-sn-glycerol-3-phosphate (phosphatidic acid or PA) by incorporating an acyl moiety at the sn-2 position of the glycerol backbone (PubMed:19318427). Protects cells against lipotoxicity (PubMed:30846318).
Member: 2-acylglycerol O-acyltransferase 1, gene MOGAT1, UniProt Q96PD6, EC 2.3.1.22
  a 2-acylglycerol + an acyl-CoA => a 1,2-diacylglycerol + CoA [RHEA:16741]
  2-(9Z-octadecenoyl)-glycerol + butanoyl-CoA => 1-butanoyl-2-(9Z-octadecenoyl)-glycerol + CoA [RHEA:77271]
  2-(9Z-octadecenoyl)-glycerol + octanoyl-CoA => 1-octanoyl-2-(9Z-octadecenoyl)-glycerol + CoA [RHEA:77539]
  2-(9Z-octadecenoyl)-glycerol + dodecanoyl-CoA => 1-dodecanoyl-2-(9Z-octadecenoyl)-glycerol + CoA [RHEA:77275]
  2-(9Z-octadecenoyl)-glycerol + tetradecanoyl-CoA => 1-tetradecanoyl-2-(9Z-octadecenoyl)-glycerol + CoA [RHEA:77279]
  2-(9Z-octadecenoyl)-glycerol + hexadecanoyl-CoA => 1-hexadecanoyl-2-(9Z-octadecenoyl)-glycerol + CoA [RHEA:77283]
  2-(9Z-octadecenoyl)-glycerol + octadecanoyl-CoA => 1-octadecanoyl-2-(9Z-octadecenoyl)-glycerol + CoA [RHEA:77287]
  eicosanoyl-CoA + 2-(9Z-octadecenoyl)-glycerol => 1-eicosanoyl-2-(9Z-octadecenoyl)-glycerol + CoA [RHEA:77543]
  2-(9Z-octadecenoyl)-glycerol + (9Z)-octadecenoyl-CoA => 1,2-di-(9Z-octadecenoyl)-glycerol + CoA [RHEA:39951]
  2-(9Z-octadecenoyl)-glycerol + (9Z,12Z)-octadecadienoyl-CoA => 1-(9Z,12Z-octadecadienoyl)-2-(9Z-octadecenoyl)-glycerol + CoA [RHEA:77291]
  2-(9Z-octadecenoyl)-glycerol + (5Z,8Z,11Z,14Z)-eicosatetraenoyl-CoA => 1-(5Z,8Z,11Z,14Z-eicosatetraenoyl)-2-(9Z-octadecenoyl)-glycerol + CoA [RHEA:77547]
  a 2-acylglycerol + an acyl-CoA => a 1,2-diacyl-sn-glycerol + CoA [RHEA:32947]
  a 2-acylglycerol + an acyl-CoA => a 2,3-diacyl-sn-glycerol + CoA [RHEA:38467]
  a 1-acylglycerol + an acyl-CoA => a 1,2-diacylglycerol + CoA [RHEA:39943]
  1-dodecanoylglycerol + (9Z)-octadecenoyl-CoA => 1-dodecanoyl-2-(9Z-octadecenoyl)-glycerol + CoA [RHEA:38115]
  1-tetradecanoylglycerol + (9Z)-octadecenoyl-CoA => 1-tetradecanoyl-2-(9Z-octadecenoyl)-glycerol + CoA [RHEA:38119]
  1-hexadecanoylglycerol + (9Z)-octadecenoyl-CoA => 1-hexadecanoyl-2-(9Z-octadecenoyl)-glycerol + CoA [RHEA:38123]
  1-(9Z-octadecenoyl)-glycerol + (9Z)-octadecenoyl-CoA => 1,2-di-(9Z-octadecenoyl)-glycerol + CoA [RHEA:37915]
  1-(9Z,12Z-octadecadienoyl)-glycerol + (9Z)-octadecenoyl-CoA => 1-(9Z,12Z-octadecadienoyl)-2-(9Z-octadecenoyl)-glycerol + CoA [RHEA:38131]
  1-(9Z,12Z,15Z-octadecatrienoyl)-glycerol + (9Z)-octadecenoyl-CoA => 1-(9Z,12Z,15Z-octadecatrienoyl)-2-(9Z-octadecenoyl)-glycerol + CoA [RHEA:38135]
  1-(5Z,8Z,11Z,14Z-eicosatetraenoyl)-glycerol + (9Z)-octadecenoyl-CoA => 1-(5Z,8Z,11Z,14Z-eicosatetraenoyl)-2-(9Z-octadecenoyl)-glycerol + CoA [RHEA:38139]
  a 1-acylglycerol + an acyl-CoA => a 1,3-diacylglycerol + CoA [RHEA:77571]
  1-dodecanoylglycerol + (9Z)-octadecenoyl-CoA => 1-dodecanoyl-3-(9Z-octadecenoyl)-glycerol + CoA [RHEA:77587]
  1-hexadecanoylglycerol + (9Z)-octadecenoyl-CoA => 1-(9Z-octadecenoyl)-3-hexadecanoylglycerol + CoA [RHEA:77563]
  1-octadecanoylglycerol + (9Z)-octadecenoyl-CoA => 1-octadecanoyl-3-(9Z-octadecenoyl)-glycerol + CoA [RHEA:77583]
  1-(9Z-octadecenoyl)-sn-glycerol + (9Z)-octadecenoyl-CoA => 1,3-di-(9Z-octadecenoyl)-glycerol + CoA [RHEA:77267]
  1-(9Z,12Z-octadecadienoyl)-glycerol + (9Z)-octadecenoyl-CoA => 1-(9Z-octadecenoyl)-3-(9Z,12Z-octadecadienoyl)-glycerol + CoA [RHEA:77591]
  1-(9Z,12Z,15Z-octadecatrienoyl)-glycerol + (9Z)-octadecenoyl-CoA => 1-(9Z,12Z,15Z-octadecatrienoyl)-3-(9Z-octadecenoyl)-glycerol + CoA [RHEA:77595]
  a 1-acyl-sn-glycerol + an acyl-CoA => a 1,3-diacyl-sn-glycerol + CoA [RHEA:77559]
  a 3-acyl-sn-glycerol + an acyl-CoA => a 1,3-diacyl-sn-glycerol + CoA [RHEA:77555]
  3-octadecanoyl-sn-glycerol + (9Z)-octadecenoyl-CoA => 1-(9Z-octadecenoyl)-3-octadecanoyl-sn-glycerol + CoA [RHEA:77551]
  Location: Endoplasmic reticulum membrane; Multi-pass membrane protein
  Evidence for the pathway: by similarity
Member: 2-acylglycerol O-acyltransferase 2, gene MOGAT2, UniProt Q3SYC2, EC 2.3.1.20, 2.3.1.22
  a 2-acylglycerol + an acyl-CoA => a 1,2-diacylglycerol + CoA [RHEA:16741] PMID:12621063, PMID:16106050, PMID:27184406
  2-(9Z-octadecenoyl)-glycerol + butanoyl-CoA => 1-butanoyl-2-(9Z-octadecenoyl)-glycerol + CoA [RHEA:77271] PMID:12621063
  2-(9Z-octadecenoyl)-glycerol + octanoyl-CoA => 1-octanoyl-2-(9Z-octadecenoyl)-glycerol + CoA [RHEA:77539] PMID:12621063
  2-(9Z-octadecenoyl)-glycerol + dodecanoyl-CoA => 1-dodecanoyl-2-(9Z-octadecenoyl)-glycerol + CoA [RHEA:77275] PMID:12621063
  2-(9Z-octadecenoyl)-glycerol + tetradecanoyl-CoA => 1-tetradecanoyl-2-(9Z-octadecenoyl)-glycerol + CoA [RHEA:77279] PMID:12621063
  2-(9Z-octadecenoyl)-glycerol + hexadecanoyl-CoA => 1-hexadecanoyl-2-(9Z-octadecenoyl)-glycerol + CoA [RHEA:77283] PMID:12621063, PMID:16106050
  2-(9Z-octadecenoyl)-glycerol + octadecanoyl-CoA => 1-octadecanoyl-2-(9Z-octadecenoyl)-glycerol + CoA [RHEA:77287] PMID:12621063
  eicosanoyl-CoA + 2-(9Z-octadecenoyl)-glycerol => 1-eicosanoyl-2-(9Z-octadecenoyl)-glycerol + CoA [RHEA:77543] PMID:12621063
  2-(9Z-octadecenoyl)-glycerol + (9Z)-octadecenoyl-CoA => 1,2-di-(9Z-octadecenoyl)-glycerol + CoA [RHEA:39951] PMID:12621063
  2-(9Z-octadecenoyl)-glycerol + (9Z,12Z)-octadecadienoyl-CoA => 1-(9Z,12Z-octadecadienoyl)-2-(9Z-octadecenoyl)-glycerol + CoA [RHEA:77291] PMID:12621063
  2-(9Z-octadecenoyl)-glycerol + (5Z,8Z,11Z,14Z)-eicosatetraenoyl-CoA => 1-(5Z,8Z,11Z,14Z-eicosatetraenoyl)-2-(9Z-octadecenoyl)-glycerol + CoA [RHEA:77547] PMID:12621063
  a 2-acylglycerol + an acyl-CoA => a 1,2-diacyl-sn-glycerol + CoA [RHEA:32947] PMID:12621063, PMID:27184406
  a 2-acylglycerol + an acyl-CoA => a 2,3-diacyl-sn-glycerol + CoA [RHEA:38467] PMID:12621063, PMID:27184406
  a 1-acylglycerol + an acyl-CoA => a 1,2-diacylglycerol + CoA [RHEA:39943] PMID:12621063
  1-decanoylglycerol + (9Z)-octadecenoyl-CoA => 1-decanoyl-2-(9Z-octadecenoyl)-glycerol + CoA [RHEA:38019] PMID:12621063
  1-dodecanoylglycerol + (9Z)-octadecenoyl-CoA => 1-dodecanoyl-2-(9Z-octadecenoyl)-glycerol + CoA [RHEA:38115] PMID:12621063
  1-tetradecanoylglycerol + (9Z)-octadecenoyl-CoA => 1-tetradecanoyl-2-(9Z-octadecenoyl)-glycerol + CoA [RHEA:38119] PMID:12621063
  1-hexadecanoylglycerol + (9Z)-octadecenoyl-CoA => 1-hexadecanoyl-2-(9Z-octadecenoyl)-glycerol + CoA [RHEA:38123] PMID:12621063
  1-octadecanoylglycerol + (9Z)-octadecenoyl-CoA => 1-octadecanoyl-2-(9Z-octadecenoyl)-glycerol + CoA [RHEA:38127] PMID:12621063
  1-(9Z-octadecenoyl)-glycerol + (9Z)-octadecenoyl-CoA => 1,2-di-(9Z-octadecenoyl)-glycerol + CoA [RHEA:37915] PMID:12621063
  1-(9Z,12Z-octadecadienoyl)-glycerol + (9Z)-octadecenoyl-CoA => 1-(9Z,12Z-octadecadienoyl)-2-(9Z-octadecenoyl)-glycerol + CoA [RHEA:38131] PMID:12621063
  1-(9Z,12Z,15Z-octadecatrienoyl)-glycerol + (9Z)-octadecenoyl-CoA => 1-(9Z,12Z,15Z-octadecatrienoyl)-2-(9Z-octadecenoyl)-glycerol + CoA [RHEA:38135] PMID:12621063
  1-(5Z,8Z,11Z,14Z-eicosatetraenoyl)-glycerol + (9Z)-octadecenoyl-CoA => 1-(5Z,8Z,11Z,14Z-eicosatetraenoyl)-2-(9Z-octadecenoyl)-glycerol + CoA [RHEA:38139] PMID:12621063
  a 1-acylglycerol + an acyl-CoA => a 1,3-diacylglycerol + CoA [RHEA:77571] PMID:12621063
  1-decanoylglycerol + (9Z)-octadecenoyl-CoA => 1-decanoyl-3-(9Z-octadecenoyl)-glycerol + CoA [RHEA:77615] PMID:12621063
  1-tetradecanoylglycerol + (9Z)-octadecenoyl-CoA => 1-tetradecanoyl-3-(9Z-octadecenoyl)-glycerol + CoA [RHEA:77631] PMID:12621063
  1-dodecanoylglycerol + (9Z)-octadecenoyl-CoA => 1-dodecanoyl-3-(9Z-octadecenoyl)-glycerol + CoA [RHEA:77587] PMID:12621063
  1-hexadecanoylglycerol + (9Z)-octadecenoyl-CoA => 1-(9Z-octadecenoyl)-3-hexadecanoylglycerol + CoA [RHEA:77563] PMID:12621063
  1-octadecanoylglycerol + (9Z)-octadecenoyl-CoA => 1-octadecanoyl-3-(9Z-octadecenoyl)-glycerol + CoA [RHEA:77583] PMID:12621063
  1-(9Z-octadecenoyl)-sn-glycerol + (9Z)-octadecenoyl-CoA => 1,3-di-(9Z-octadecenoyl)-glycerol + CoA [RHEA:77267] PMID:12621063
  1-(9Z,12Z-octadecadienoyl)-glycerol + (9Z)-octadecenoyl-CoA => 1-(9Z-octadecenoyl)-3-(9Z,12Z-octadecadienoyl)-glycerol + CoA [RHEA:77591] PMID:12621063
  1-(9Z,12Z,15Z-octadecatrienoyl)-glycerol + (9Z)-octadecenoyl-CoA => 1-(9Z,12Z,15Z-octadecatrienoyl)-3-(9Z-octadecenoyl)-glycerol + CoA [RHEA:77595] PMID:12621063
  1-(5Z,8Z,11Z,14Z-eicosatetraenoyl)-glycerol + (9Z)-octadecenoyl-CoA => 1-(5Z,8Z,11Z,14Z-eicosatetraenoyl)-3-(9Z-octadecenoyl)-glycerol + CoA [RHEA:77635] PMID:12621063
  1-O-alkylglycerol + an acyl-CoA => 1-O-alkyl-3-acylglycerol + CoA [RHEA:77627] PMID:28420705
  1-O-(9Z-octadecenyl)-glycerol + (9Z)-octadecenoyl-CoA => 1-O-(9Z-octadecyl)-3-(9Z-octadecenoyl)-glycerol + CoA [RHEA:55340] PMID:28420705
  an acyl-CoA + a 1,2-diacyl-sn-glycerol => a triacyl-sn-glycerol + CoA [RHEA:10868] PMID:18768481
  1,2-di-(9Z-octadecenoyl)-sn-glycerol + (9Z)-octadecenoyl-CoA => 1,2,3-tri-(9Z-octadecenoyl)-glycerol + CoA [RHEA:38219] PMID:18768481
  1-O-(9Z-octadecyl)-3-(9Z-octadecenoyl)-glycerol + (9Z)-octadecenoyl-CoA => 1-O-(9Z-octadecenyl)-2,3-di-(9Z-octadecenoyl)glycerol + CoA [RHEA:55344] PMID:28420705
  1-octanoylglycerol + (9Z)-octadecenoyl-CoA => 1-octanoyl-3-(9Z-octadecenoyl)-glycerol + CoA [RHEA:77579]
  1-O-hexadecylglycerol + (9Z)-octadecenoyl-CoA => 1-O-hexadecyl-3-(9Z)-octadecenoylglycerol + CoA [RHEA:77575]
  Regulation: Inhibited by oleic acid and sphingosine, while it is stimulated by phosphatidylcholine, phosphatidylserine and phosphatidic acid.
  Location: Endoplasmic reticulum membrane; Multi-pass membrane protein. Cytoplasm, perinuclear region
  Function: Involved in glycerolipid synthesis and lipid metabolism (PubMed:12621063, PubMed:18768481, PubMed:27184406, PubMed:28420705). Catalyzes the formation of diacylglycerol, the precursor of triacylglycerol, by transferring the acyl chain of a fatty acyl-CoA to a monoacylglycerol (PubMed:12621063, PubMed:27184406). Plays a central role in absorption of dietary fat in the small intestine by catalyzing the resynthesis of triacylglycerol in enterocytes (By similarity). Has a preference toward monoacylglycerols containing unsaturated fatty acids in an order of C18:3 > C18:2 > C18:1 > C18:0 at sn-2 (PubMed:12621063). Able to use 1-monoalkylglycerol (1-MAkG, 1-O-alkylglycerol) as an acyl acceptor for the synthesis of monoalkyl-monoacylglycerol (MAMAG, 1-O-alkyl-3-acylglycerol or 1-O-alkyl-2-acylglycerol) and subsequently, with lower efficiency, may add another acyl chain producing monoalkyl-diacylglycerol (MADAG, 1-O-alkyl-2,3-diacylglycerol) (PubMed:28420705). Possesses weak but significant activity with diacylglycerol as substrate, producing triacylglycerol (triacyl-sn-glycerol) (PubMed:18768481).
  Evidence for the pathway: experimental (PMID:27184406)
Member: 2-acylglycerol O-acyltransferase 3, gene MOGAT3, UniProt Q86VF5, EC 2.3.1.20, 2.3.1.22
  a 2-acylglycerol + an acyl-CoA => a 1,2-diacylglycerol + CoA [RHEA:16741] PMID:12618427, PMID:27184406
  an acyl-CoA + a 1,2-diacyl-sn-glycerol => a triacyl-sn-glycerol + CoA [RHEA:10868] PMID:12618427, PMID:27184406
  2-(9Z-octadecenoyl)-glycerol + (9Z)-octadecenoyl-CoA => 1,2-di-(9Z-octadecenoyl)-sn-glycerol + CoA [RHEA:37911] PMID:12618427
  2-(9Z-octadecenoyl)-glycerol + hexadecanoyl-CoA => 1-hexadecanoyl-2-(9Z-octadecenoyl)-sn-glycerol + CoA [RHEA:38071] PMID:12618427
  1,2-di-(9Z-octadecenoyl)-sn-glycerol + (9Z)-octadecenoyl-CoA => 1,2,3-tri-(9Z-octadecenoyl)-glycerol + CoA [RHEA:38219] PMID:12618427
  1-hexadecanoyl-2-(9Z-octadecenoyl)-sn-glycerol + hexadecanoyl-CoA => 1,3-dihexadecanoyl-2-(9Z-octadecenoyl)glycerol + CoA [RHEA:38299] PMID:12618427
  all-trans-retinol + hexadecanoyl-CoA => all-trans-retinyl hexadecanoate + CoA [RHEA:38175] PMID:16214399
  1-O-(9Z-octadecenyl)-glycerol + (9Z)-octadecenoyl-CoA => 1-O-(9Z-octadecyl)-3-(9Z-octadecenoyl)-glycerol + CoA [RHEA:55340] PMID:28420705
  1-O-(9Z-octadecyl)-3-(9Z-octadecenoyl)-glycerol + (9Z)-octadecenoyl-CoA => 1-O-(9Z-octadecenyl)-2,3-di-(9Z-octadecenoyl)glycerol + CoA [RHEA:55344] PMID:28420705
  Location: Endoplasmic reticulum membrane; Multi-pass membrane protein. Cytoplasm, perinuclear region
  Evidence for the pathway: experimental (PMID:27184406)
Member: Phosphoenolpyruvate carboxykinase [GTP], mitochondrial, gene PCK2, UniProt Q16822, EC 4.1.1.32, 2.7.11.-
  oxaloacetate + GTP => phosphoenolpyruvate + GDP + CO2 [RHEA:10388] PMID:28955899
  L-threonyl-[protein] + ATP => O-phospho-L-threonyl-[protein] + ADP + H(+) [RHEA:46608] PMID:38720107
  Cofactors: Mn(2+)
  Location: Mitochondrion
  Evidence for the pathway: by similarity
Member: Solute carrier family 25 member 35, gene SLC25A35, UniProt Q3KQZ1
  phosphoenolpyruvate(out) = phosphoenolpyruvate(in) [RHEA:87311]
  a dicarboxylate(in) + sulfate(out) = a dicarboxylate(out) + sulfate(in) [RHEA:76595] PMID:18682385
  Location: Mitochondrion inner membrane; Multi-pass membrane protein
  Evidence for the pathway: by similarity
